# CLEC3A
Organism: Homo sapiens
Identifier: O75596
Protein name: C-type lectin domain family 3 member A

Regulation collected from pathway and interaction resources:
1. Signalling regulators without a cited paper, each activates CLEC3A: MMP7 [Wang]

Intercellular roles and location: ecm, secreted